CDP-1,2-diisotetradecanoylglycerol (cpd15685) in ModelSEED biochemistry

formula C40H71N3O15P2, charge -2, mass 895.0

Formed in:
- CTP + 1,2-diisotetradecanoyl-sn-glycerol 3-phosphate <=> PPi + CDP-1,2-diisotetradecanoylglycerol (rxn10222, EC 2.7.7.41)
Consumed in:
- L-Serine + CDP-1,2-diisotetradecanoylglycerol <=> CMP + 2 H+ + Diisotetradecanoylphosphatidylserine (rxn10228, EC 2.7.8.8)
- Glycerol-3-phosphate + CDP-1,2-diisotetradecanoylglycerol <=> CMP + Diisotetradecanoylphosphatidylglycerophosphate (rxn10261, EC 2.7.8.5)